SNX2
Organism: Homo sapiens
Identifier: O60749
Protein name: Sorting nexin-2

Regulation collected from pathway and interaction resources:
1. ACVR1B (Activin receptor type-1B) acts on SNX2 [HPRD, PhosphoPoint; PMID 11279102]
2. ACVR2B (Activin receptor type-2B) acts on SNX2 [HPRD, PhosphoPoint; PMID 11279102]
3. EGFR (Epidermal growth factor receptor) acts on SNX2 [HPRD, PhosphoPoint; PMID 9819414]
4. INSR (Insulin receptor) acts on SNX2 [HPRD, PhosphoPoint; PMID 9819414]
5. MET (Hepatocyte growth factor receptor) acts on SNX2 [HPRD, PhosphoPoint; PMID 15546961]
6. PDGFRA (Platelet-derived growth factor receptor alpha) acts on SNX2 [HPRD, PhosphoPoint; PMID 9819414]
7. PDGFRB (Platelet-derived growth factor receptor beta) acts on SNX2 [HPRD, PhosphoPoint; PMID 9819414]
8. Signalling regulators without a cited paper, each acts on SNX2: MAPK1 [iPTMnet]
9. Binding partners, no direction known: FNBP1 [HINT, HPRD, IntAct, Lit-BM-17, SPIKE; PMID 11438682, 14596906, 17145710]; SNX1 [HINT, HPRD, IntAct; PMID 11102511, 33961781, 35271311, 9819414]; SNX2 [HINT, HPRD; PMID 11102511, 9819414]; SNX32 [HINT, HuRI, IntAct; PMID 33961781, 32296183]; SNX6 [Cui2007, HINT, HPRD, HuRI, IntAct, Lit-BM-17, NetPath, Wang; PMID 33961781, 35271311, 11279102, 21988832, 32296183]

Intercellular roles and location: intracellular
NetPath pathways: Transforming growth factor beta (TGF-beta) receptor